Glycerophospholipid metabolism in Burkholderia thailandensis (strain ATCC 700388 / DSM 13276 / CCUG 48851 / CIP 106301 / E264)

Class: Membrane lipid metabolism

Member: Glycerol-3-phosphate dehydrogenase [NAD(P)+], gene gpsA (BTH_I0420), UniProt Q2T1H1, EC 1.1.1.94
  dihydroxyacetone phosphate + NADH + H(+) => sn-glycerol 3-phosphate + NAD(+) [RHEA:11092]
  dihydroxyacetone phosphate + NADPH + H(+) => sn-glycerol 3-phosphate + NADP(+) [RHEA:11096]
  Location: Cytoplasm
  Evidence for the pathway: by sequence model
